# AP3 adapter complex

Organism: Homo sapiens

## Subunits
AP-3 complex subunit beta-1 (AP3B1, UniProt O00203). Subunit of non-clathrin- and clathrin-associated adaptor protein complex 3 (AP-3) that plays a role in protein sorting in the late-Golgi/trans-Golgi network (TGN) and/or endosomes. The AP complexes mediate both the recruitment of clathrin to membranes and the recognition of sorting signals within the cytosolic tails of transmembrane cargo molecules. AP-3 appears to be involved in the sorting of a subset of transmembrane proteins targeted to lysosomes and lysosome-related organelles. In concert with the BLOC-1 complex, AP-3 is required to target cargos into vesicles assembled at cell bodies for delivery into neurites and nerve terminals.
AP-3 complex subunit beta-2 (AP3B2, UniProt Q13367). Subunit of non-clathrin- and clathrin-associated adaptor protein complex 3 (AP-3) that plays a role in protein sorting in the late-Golgi/trans-Golgi network (TGN) and/or endosomes. The AP complexes mediate both the recruitment of clathrin to membranes and the recognition of sorting signals within the cytosolic tails of transmembrane cargo molecules. AP-3 appears to be involved in the sorting of a subset of transmembrane proteins targeted to lysosomes and lysosome-related organelles. In concert with the BLOC-1 complex, AP-3 is required to target cargos into vesicles assembled at cell bodies for delivery into neurites and nerve terminals.
AP-3 complex subunit delta-1 (AP3D1, UniProt O14617). Part of the AP-3 complex, an adaptor-related complex which is not clathrin-associated. The complex is associated with the Golgi region as well as more peripheral structures. It facilitates the budding of vesicles from the Golgi membrane and may be directly involved in trafficking to lysosomes. In concert with the BLOC-1 complex, AP-3 is required to target cargos into vesicles assembled at cell bodies for delivery into neurites and nerve terminals.
AP-3 complex subunit mu-1 (AP3M1, UniProt Q9Y2T2). Part of the AP-3 complex, an adaptor-related complex which is not clathrin-associated. The complex is associated with the Golgi region as well as more peripheral structures. It facilitates the budding of vesicles from the Golgi membrane and may be directly involved in trafficking to lysosomes. In concert with the BLOC-1 complex, AP-3 is required to target cargos into vesicles assembled at cell bodies for delivery into neurites and nerve terminals.
AP-3 complex subunit mu-2 (AP3M2, UniProt P53677). Part of the AP-3 complex, an adaptor-related complex which is not clathrin-associated. The complex is associated with the Golgi region as well as more peripheral structures. It facilitates the budding of vesicles from the Golgi membrane and may be directly involved in trafficking to lysosomes. In concert with the BLOC-1 complex, AP-3 is required to target cargos into vesicles assembled at cell bodies for delivery into neurites and nerve terminals.
AP-3 complex subunit sigma-1 (AP3S1, UniProt Q92572). Part of the AP-3 complex, an adaptor-related complex which is not clathrin-associated. The complex is associated with the Golgi region as well as more peripheral structures. It facilitates the budding of vesicles from the Golgi membrane and may be directly involved in trafficking to lysosomes. In concert with the BLOC-1 complex, AP-3 is required to target cargos into vesicles assembled at cell bodies for delivery into neurites and nerve terminals.
AP-3 complex subunit sigma-2 (AP3S2, UniProt P59780). Part of the AP-3 complex, an adaptor-related complex which is not clathrin-associated. The complex is associated with the Golgi region as well as more peripheral structures. It facilitates the budding of vesicles from the Golgi membrane and may be directly involved in trafficking to lysosomes. In concert with the BLOC-1 complex, AP-3 is required to target cargos into vesicles assembled at cell bodies for delivery into neurites and nerve terminals.